Pyridoxine 5'-phosphate biosynthesis in Neisseria gonorrhoeae (strain ATCC 700825 / FA 1090)

Class: Cofactor biosynthesis

Sub-pathway: pyridoxine 5'-phosphate from D-erythrose 4-phosphate
Step 3 of 5: Phosphoserine aminotransferase, gene serC (NGO_1283), UniProt Q5F7A0, EC 2.6.1.52
  O-phospho-L-serine + 2-oxoglutarate = 3-phosphooxypyruvate + L-glutamate [RHEA:14329]
  4-(phosphooxy)-L-threonine + 2-oxoglutarate = (R)-3-hydroxy-2-oxo-4-phosphooxybutanoate + L-glutamate [RHEA:16573]
  Cofactors: pyridoxal 5'-phosphate
  Location: Cytoplasm
  Evidence for the pathway: by sequence model
Step 5 of 5: Pyridoxine 5'-phosphate synthase, gene pdxJ (NGO_1508), UniProt Q5F6P1, EC 2.6.99.2
  3-amino-2-oxopropyl phosphate + 1-deoxy-D-xylulose 5-phosphate = pyridoxine 5'-phosphate + phosphate + 2 H2O + H(+) [RHEA:15265]
  Location: Cytoplasm
  Evidence for the pathway: by sequence model
